Pathway figure: Toll-like receptor (TLR) signaling pathways
Paper: The Role of Toll-Like Receptors in Osteoclastogenesis. Mijung Yim. J Bone Metab. 2020 Nov;27(4):227-235. PMC7746484, F1
Possible Homo sapiens genes, matched automatically to the figure's text: TLR5, TLR2, TLR1, TLR6, TLR4, TLR3, TLR7, TLR9, TIRAP, MYD88, IRAK4, IRAK1, IRAK2, TRAF3, IRF3, IRF7

Caption: Toll-like receptor (TLR) signaling pathways. TLRs are located on the surface of cell membranes or endosomal compartments. The activation of different TLRs recruit specific sets of adaptors. All TLRs, except TLR3, use the myeloid differentiation factor 88 (MyD88)-dependent pathway, whereas TLR3 and TLR4 use the TLR domain-containing adapter-inducing interferon-β (TRIF)-dependent pathway. Recruitment of the various signaling adaptors activate downstream signaling pathways to provoke the induction of pro-inflammatory cytokines or the production of type I interferons (IFNs). TIRAP, toll-like receptor domain-containing adaptor protein; IRAK, interleukin-1 receptor-associated kinase; TRF, T-cell replacing factor; TAK, transforming growth factor-β-activated kinase; IKK, IκB kinase; NF-κB, nuclear factor-κB; MAPK, mitogen-activated protein kinase; RIP, receptor-interacting protein; TRAF, tumor necrosis factor receptor-associated factor; IRF, interferon regulatory factor.
